Organism: Salmonella dublin (strain CT_02021853)

Sub-pathway: (R)-pantoate from 3-methyl-2-oxobutanoate
Step 1 of 2: 3-methyl-2-oxobutanoate hydroxymethyltransferase, gene panB (SeD_A0198), UniProt B5FIX8, EC 2.1.2.11
  (6R)-5,10-methylene-5,6,7,8-tetrahydrofolate + 3-methyl-2-oxobutanoate + H2O = 2-dehydropantoate + (6S)-5,6,7,8-tetrahydrofolate [RHEA:11824]
  Cofactors: Mg(2+)
  Location: Cytoplasm
  Evidence for the pathway: by sequence model

Sub-pathway: beta-alanine from L-aspartate
Step 1 of 1: Aspartate 1-decarboxylase, gene panD (SeD_A0196), UniProt B5FIX6, EC 4.1.1.11
  L-aspartate + H(+) = beta-alanine + CO2 [RHEA:19497]
  Cofactors: pyruvate
  Location: Cytoplasm
  Function: Catalyzes the pyruvoyl-dependent decarboxylation of aspartate to produce beta-alanine.
  Evidence for the pathway: by sequence model

Sub-pathway: (R)-pantothenate from (R)-pantoate and beta-alanine
Step 1 of 1: Pantothenate synthetase, gene panC (SeD_A0197), UniProt B5FIX7, EC 6.3.2.1
  (R)-pantoate + beta-alanine + ATP = (R)-pantothenate + AMP + diphosphate + H(+) [RHEA:10912]
  Location: Cytoplasm
  Function: Catalyzes the condensation of pantoate with beta-alanine in an ATP-dependent reaction via a pantoyl-adenylate intermediate.
  Evidence for the pathway: by sequence model

Pathway: (R)-pantothenate biosynthesis (cofactor biosynthesis) in Salmonella dublin (strain CT_02021853).
